MNXR180160: TR_met315_c_x

Reaction: 1,2-dihydronaphthalene-1,2-diol (MNXM114239) [side 1] = 1,2-dihydronaphthalene-1,2-diol (MNXM114239) [side 2]
Mass and charge balanced. Transport between compartments.

The same reaction in each source database:
- ModelSEED rxn32429 (TR_met315_c_x): 1,2-Dihydronaphthalene-1,2-diol [inside] = 1,2-Dihydronaphthalene-1,2-diol [outside]
